# MELAS syndrome
KEGG disease H01347
Also called: Mitochondrial myopathy, Encephalopathy, Lactic Acidosis, Stroke-like episodes
Category: Inherited metabolic disorder, Mitochondrial disease

MELAS syndrome (Mitochondrial encephalopathy, lactic acidosis, and stroke-like episodes) is a maternally inherited multisystem mitochondrial disorder. This disease is associated with mutations in mitochondrial DNA and a biochemical deficiency of respiratory chain complex I. About 80% of MELAS patients have an A3243G mutation in the MTTL1 gene. Other mutations in MTTL1, other mitochondrial tRNA genes, and the mitochondrial MTND subunit genes of complex I have also been reported to cause MELAS.

## Genes
- (MTTL1) TRNL1 (tRNA-Leu)
- (MTTQ) TRNQ (tRNA-Gln)
- (MTTH) TRNH (tRNA-His)
- (MTTK) TRNK (tRNA-Lys)
- (MTTC) TRNC (tRNA-Cys)
- (MTTS1) TRNS1 (tRNA-Ser)
- (MTTS2) TRNS2 (tRNA-Ser)
- (MTTF) TRNF (tRNA-Phe)
- (MTTV) TRNV (tRNA-Val)
- (MTTW) TRNW (tRNA-Trp)
- (MTND1) ND1 (NADH dehydrogenase subunit 1)
- (MTND5) ND5 (NADH dehydrogenase subunit 5)
- (MTND6) ND6 (NADH dehydrogenase subunit 6)
- (MTCYB) CYTB (cytochrome b)

## Pathways
- Aminoacyl-tRNA biosynthesis (hsa00970)
- Oxidative phosphorylation (hsa00190)

## Parent group
- Mitochondrial disease

## Classification
- Human diseases in ICD-11 classification > 08 Diseases of the nervous system > Diseases of neuromuscular junction or muscle > Primary disorders of muscles > 8C73  Mitochondrial myopathies

## Cross-references
- ICD-11: 8C73.Y
- MeSH: D017241
- OMIM: 540000

## References
- El-Hattab AW et al. MELAS syndrome: Clinical manifestations, pathogenesis, and treatment options. Mol Genet Metab 116:4-12 (2015) doi:10.1016/j.ymgme.2015.06.004
- Hanna MG et al. MELAS: a new disease associated mitochondrial DNA mutation and evidence for further genetic heterogeneity. J Neurol Neurosurg Psychiatry 65:512-7 (1998) PMID:9771776
- Koga Y et al. Molecular pathology of MELAS and L-arginine effects. Biochim Biophys Acta 1820:608-14 (2012) doi:10.1016/j.bbagen.2011.09.005
- Koga Y et al. MELAS and L-arginine therapy: pathophysiology of stroke-like episodes. Ann N Y Acad Sci 1201:104-10 (2010) doi:10.1111/j.1749-6632.2010.05624.x
- Glatz C et al. Mutation in the mitochondrial tRNA(Val) causes mitochondrial encephalopathy, lactic acidosis and stroke-like episodes. Mitochondrion 11:615-9 (2011) PMID:21540128 [MTTV]
- Hatakeyama H et al. Molecular pathomechanisms and cell-type-specific disease phenotypes of MELAS caused by mutant mitochondrial tRNA(Trp). Acta Neuropathol Commun 3:52 (2015) PMID:26297375 [MTTW]
- Kirby DM et al. Mutations of the mitochondrial ND1 gene as a cause of MELAS. J Med Genet 41:784-9 (2004) PMID:15466014 [MTND1]
- De Coo IF et al. A 4-base pair deletion in the mitochondrial cytochrome b gene associated with parkinsonism/MELAS overlap syndrome. PMID:9894888 [MTCYB]
